Organism: Saccharomyces cerevisiae (strain RM11-1a) (Baker's yeast)

Member: tRNA (guanine-N(7)-)-methyltransferase, gene TRM8, UniProt B3LH81, EC 2.1.1.33
  guanosine(46) in tRNA + S-adenosyl-L-methionine = N(7)-methylguanosine(46) in tRNA + S-adenosyl-L-homocysteine [RHEA:42708]
  Location: Nucleus
  Evidence for the pathway: by sequence model
Member: tRNA (guanine-N(7)-)-methyltransferase non-catalytic subunit TRM82, gene TRM82, UniProt B3LGB9
  Location: Nucleus
  Function: Required for the formation of N(7)-methylguanine at position 46 (m7G46) in tRNA, a modification required to maintain stability of tRNAs; its absence resulting in tRNA decay. In the complex, it is required to stabilize and induce conformational changes of the catalytic subunit.
  Evidence for the pathway: by sequence model

Pathway: N(7)-methylguanine-tRNA biosynthesis (trna modification) in Saccharomyces cerevisiae (strain RM11-1a) (Baker's yeast).
